Possible Homo sapiens genes, matched automatically to the figure's text: TLR2, RAE1, TOLLIP, IL1B, FADD, TIRAP, LBP, CD14, ELL, TAB2, IRAK4, TRAF6, CD40, CD80, CD86, MYD88, IRF7, CTSK, CPO, TLR9, IRF3, TRAF3, TLR3

Caption: The schematic depicts the Toll-like receptor signaling pathway (KEGG map04620) [,] with genes whose splicing is altered (DEXSeq analysis) when SF3a1 is inhibited color coded as follows: red (altered in the absence or presence of LPS), green (only in the absence of LPS), blue (only in the presence of LPS). Additionally, altered splicing of two genes in purple was identified in our other analyses. Generated using DAVID [,].
Paper: Regulation of Toll-like Receptor Signaling by the SF3a mRNA Splicing Complex. Brian P. O’Connor, et al. PLoS Genet. 2015 Feb;11(2):e1004932. PMC4450051, F4
Pathway figure: Regulation of Toll-like Receptor Signaling by the SF3a mRNA Splicing Complex
